# Cd244a
Organism: Mus musculus

Receptors in cell-cell communication lists:
- Cd48 (CD48 antigen): listed by ConnectomeDB2025; PMID 9841922